Phospholipid metabolism in Prochlorococcus marinus (strain MIT 9211)

Class: Lipid metabolism

Member: Glycerol-3-phosphate acyltransferase, gene plsY (P9211_13811), UniProt A9BBV0, EC 2.3.1.275
  an acyl phosphate + sn-glycerol 3-phosphate = a 1-acyl-sn-glycero-3-phosphate + phosphate [RHEA:34075]
  Location: Cell inner membrane; Multi-pass membrane protein
  Evidence for the pathway: by sequence model
